MNXR161695: Phospholipid: diacylglycerol acyltransferase (14:0/20:5(5Z,8Z,11Z,14Z,17Z)/14:0)

Reaction: 1,2-Diacyl-sn-glycerol(14:0/20:5(5Z,8Z,11Z,14Z,17Z)) + Phosphatidylcholine(18:0/14:0) = 1-18:0-2-lysophosphatidylcholine + Triacylglycerol (14:0/20:5(5Z,8Z,11Z,14Z,17Z)/14:0)
Not balanced or not checked.
Compounds:
- 1,2-Diacyl-sn-glycerol(14:0/20:5(5Z,8Z,11Z,14Z,17Z)) (MNXM1091508; biggM:12dgr140205n3)
- Phosphatidylcholine(18:0/14:0) (MNXM1093748; biggM:pc180140)
- 1-18:0-2-lysophosphatidylcholine (MNXM1091651; biggM:1agpc180)
- Triacylglycerol (14:0/20:5(5Z,8Z,11Z,14Z,17Z)/14:0) (MNXM1094162; biggM:tag140205n3140)

The same reaction in each source database:
- BiGG PLDAGAT_MYRS_EPA_MYRS_PC_4_c (Phospholipid: diacylglycerol acyltransferase (14:0/20:5(5Z,8Z,11Z,14Z,17Z)/14:0)): 1-18:0-2-lysophosphatidylcholine + Triacylglycerol (14:0/20:5(5Z,8Z,11Z,14Z,17Z)/14:0) = 1,2-Diacyl-sn-glycerol(14:0/20:5(5Z,8Z,11Z,14Z,17Z)) + Phosphatidylcholine(18:0/14:0)
